Alterations of Mitochondrial Network by Cigarette Smoking and E-Cigarette Vaping
Alterations of Mitochondrial Network by Cigarette Smoking and E-Cigarette Vaping. Manasa Kanithi, et al. Cells. 2022 May;11(10):1688. PMC9139349, F2

Mitochondrial quality control pathways in healthy cells and CSE treated cells. (A). Mitochondrial biogenesis and network regulation rely on key transcription factors and various proteins to maintain the processes needed for the organelle’s homeostasis. Mitochondrial transcription factor A (TFAM) acts on mtDNA after being imported into mitochondria and is an essential transcription factor needed to encode mitochondrial proteins. The first of these proteins transcribed include electron transport chain subunits to increase and maintain the appropriate number of mitochondria to sustain oxygen consumption and ATP synthesis. Secondly, fusion proteins (MFN, MFN2, and OPA1) and fission proteins (Drp1 and FIS1) are transcribed to maintain healthy morphology by excising and clearing out damaged portions of the organelle. Mitophagy, a specialized autophagic pathway, eventually recycles the discarded mitochondrial components []. (B). In human airway smooth muscle, CS disrupts mitochondrial homeostasis by causing morphological changes and dysfunction. CS-induced mitochondrial fragmentation and damage to networked morphology occurs in a concentration-dependent fashion. CS also increased Drp1 expression, decreased Mfn2, and involved ROS. Furthermore, NF-κB and nuclear erythroid 2-related factor 2 (NRF2) lead to a transcriptional upregulation and increased activation of extracellular signal-regulated kinase (ERK), phosphatidylinositol 3-kinase (PI3K)/protein kinase B (Akt), and protein kinase C (PKC) [].

Candidate Homo sapiens genes, from OCR of the figure and alias matching: TFAM, NRF1, TF, MFN1, MFN2, OPA1, FIS1
